Pathway figure: Activation of TLR4 by LPS
Paper: Co-operation of TLR4 and raft proteins in LPS-induced pro-inflammatory signaling . Agnieszka Płóciennikowska, et al. Cell Mol Life Sci. 2015;72:557-581. PMC4293489, Fig. 1
Text mining of the figure suggests these Homo sapiens genes: LBP, TLR4, CD14, TIRAP, MYD88

Caption: Activation of TLR4 by LPS. LBP facilitates transfer of LPS monomers to CD14 with the help of LBP and CD14 subsequently shifts the endotoxin to TLR4/MD-2 complex. Dimerization of the receptor complex induces the assembly of TIRAP, MyD88, and IRAK kinases in a myddosome at the TIR domain of TLR4 inducing a signaling pathway leading to production of pro-inflammatory cytokines. After endocytosis, TRAM and TRIF associate with TLR4 triggering a signaling pathway which controls production of type I interferons and some other cytokines. The presence of leucine-rich repeats in CD14 and TLR4 is marked by ellipses. The molecules are drawn not to scale
